Causal activity model. Organism: Mus musculus.

1. protein serine kinase activity, enabled by Pak4 [direct assay: PMID 38216738]
   part of: negative regulation of triglyceride catabolic process [PMID 38216738]
   directly negatively regulates (-) step 4 (Lipe lipase activity) [direct assay: PMID 38216738]
2. protein serine/threonine kinase activity, enabled by Pak4 [direct assay: PMID 38216738]
   part of: negative regulation of triglyceride catabolic process [PMID 38216738]
   directly negatively regulates (-) step 3 (Fabp4 lipase activator activity) [direct assay: PMID 38216738]
3. lipase activator activity, enabled by Fabp4 [direct assay: PMID 38216738]
   Lipe => protein-containing complex
   occurs in: lipid droplet [PMID 38216738]
   part of: triglyceride catabolic process [PMID 16188906, PMID 38216738]
   directly positively regulates (+) step 4 (Lipe lipase activity) [direct assay: PMID 38216738]
4. lipase activity, enabled by Lipe [direct assay: PMID 23066022]
   water + 1,2-diacyl-sn-glycerol => 2-monoglyceride + long-chain fatty acid anion
   occurs in: lipid droplet [PMID 16188906]
   part of: triglyceride catabolic process
5. negative regulation of triglyceride catabolic process
   negatively regulates (-) triglyceride catabolic process

Gene products: Fabp4, Lipe, Pak4

Model: Negative Regulation of Triglyceride Catabolic Process 2 (Mouse)